A mathematical model

Component Q_Ca_p
  values: Q_Ca_p = 1 millimole
  d(Q_Ca_p)/dtime = J_bp_Ca + J_ip_Ca - (J_pb_Ca + J_pu_Ca)
Component Q_P_p
  values: Q_P_p = 1 millimole
  d(Q_P_p)/dtime = J_bp_P + J_ip_P + J_cp_P - (J_pb_P + J_pu_P + J_pc_P)
Component Q_P_c
  values: Q_P_c = 3226 millimole
  d(Q_P_c)/dtime = J_pc_P - J_cp_P
Component Q_PTH_p
  values: Q_PTH_p = 1 millimole
  d(Q_PTH_p)/dtime = S_PTH - k_PTH * 1 * C_PTH_p
Component Q_Ca_b
  values: Q_Ca_b = 100 millimole
  d(Q_Ca_b)/dtime = J_pb_Ca - J_bp_Ca
Component Q_P_b
  values: Q_P_b = 1 millimole
  d(Q_P_b)/dtime = J_pb_P - J_bp_P
Component Q_E_k
  values: Q_E_k = 1 millimole
  d(Q_E_k)/dtime = S_E - k_E * Q_E_k
Component Q_D_p
  values: Q_D_p = 1 millimole
  d(Q_D_p)/dtime = 1 * Q_E_k - k_D * Q_D_p
Component Q_TCa_i
  values: Q_TCa_i = 1 millimole
  d(Q_TCa_i)/dtime = (1 - Q_TCa_i) * k1_D - Q_TCa_i * k2_D
Component Q_C_PT
  values: Q_C_PT = 1 millimole
  d(Q_C_PT)/dtime = (1 - Q_C_PT) * k3_D - Q_C_PT * k4_D
Component Q_TP_k
  values: Q_TP_k = 1 millimole
  d(Q_TP_k)/dtime = (1 - Q_TP_k) * k1_P - Q_TP_k * k2_P
Component model_fluxes
  values: J_bp_Ca = 3.3 millimole per hour, J_pu_Ca = 0.21 millimole per hour, J_pu_P = 1.27 millimole per hour, J_P_ing = 1 millimole per hour, Stoic_Ca_P = 0.464, k_Ca_i = 1 first order rate constant
  J_pb_Ca = k_Ca_b * Q_Ca_b
  J_bp_P = Stoic_Ca_P * J_bp_Ca
  J_pb_P = Stoic_Ca_P * J_pb_Ca
  J_ip_Ca = Y_Ca_i_2plus * (1 - Q_TCa_i) * 1 * k1_D + k_Ca_i * 1 * (C_Ca_i - C_Ca_p) - Q_TCa_i * k2_D
  J_ip_P = J_P_ing
  S_PTH = 1 * Y_Ca_p_1minus * (k3_D * (1 - Q_C_PT) - k4_D * Q_C_PT)
  J_pc_P = k4_P * 1 * C_P_p
  J_cp_P = k3_P * Q_P_c
Component model_parameters
  values: k2_P = 1 first order rate constant, k3_P = 1 first order rate constant, k4_P = 51.8 first order rate constant, k_PTH = 100 first order rate constant, k_E = 0.05 first order rate constant, k_D = 0.1 first order rate constant, k_Ca_b = 1 first order rate constant, C_Ca_p = 2.4 millimolar, C_Ca_i = 1 millimolar, C_P_p = 1.2 millimolar, C_PTH_p = 3.85 millimolar, C_D_p = 90 picomolar, S_E = 1 millimole per hour, Y_Ca_i_2plus_Max = 1 first order rate constant, Y_PTH_p_2plus_Max = 1 first order rate constant, Y_PTH_p_2minus_Max = 1 first order rate constant, Y_Ca_p_1plus_minus_Max = 0.02 first order rate constant, Y_i_D_p_1plus_minus_Max = 0.02 first order rate constant, Y_PT_D_p_1plus_minus_Max = 0.01 first order rate constant, Y_k_Jext_1plus_minus_Max = 0.01 first order rate constant, X_R_PTH_Ca = 1 millimolar, X_R_i_Ca = 1 millimolar, X_R_PTH_D = 90 picomolar, X_R_E_PTH = 3.85 picomolar, X_R_i_D = 90 picomolar, X_R_P_k_PTH = 90 picomolar, b_PTH_Ca = 0.05 litre per millimole, b_PTH_D = 0.03 litre per picomole, b_E_PTH = 0.55 litre per picomole, b_i_D = 0.03 litre per picomole, a = 0.85, d = 0.15
  Ca_thr = 1.95 + Y_PTH_p_2plus
  Ca_T = Ca_thr / C_Ca_p
  P_thr = Y_PTH_p_2minus * Q_TP_k
  P_T = P_thr / C_P_p
  k1_D = Y_i_D_p_1plus
  k2_D = Y_i_D_p_1minus
  k3_D = Y_PT_D_p_1plus
  k4_D = Y_PT_D_p_1minus
  k1_P = Y_k_Jext_1plus
  Y_i_D_p_1plus = Y_i_D_p_1plus_minus_Max * (a * (1 + tanh(b_i_D * (C_D_p - X_R_i_D))) + d)
  Y_PT_D_p_1plus = Y_PT_D_p_1plus_minus_Max * (a * (1 + tanh(b_PTH_D * (C_D_p - X_R_PTH_D))) + d)
  Y_k_Jext_1plus = Y_k_Jext_1plus_minus_Max * (a * (1 + tanh(b_E_PTH * (1 * C_P_p - X_R_E_PTH))) + d)
  Y_Ca_p_1minus = Y_Ca_p_1plus_minus_Max * (a * (1 - tanh(b_PTH_Ca * (C_Ca_p - X_R_PTH_Ca))) + d)
  Y_i_D_p_1minus = Y_i_D_p_1plus_minus_Max * (a * (1 - tanh(b_i_D * (C_D_p - X_R_i_D))) + d)
  Y_PT_D_p_1minus = Y_PT_D_p_1plus_minus_Max * (a * (1 - tanh(b_PTH_D * (C_D_p - X_R_PTH_D))) + d)
  Y_Ca_i_2plus = Y_Ca_i_2plus_Max * C_Ca_i / (C_Ca_i + X_R_i_Ca)
  Y_PTH_p_2plus = Y_PTH_p_2plus_Max * C_PTH_p / (C_PTH_p + 1 * X_R_P_k_PTH)
  Y_PTH_p_2minus = Y_PTH_p_2minus_Max * X_R_P_k_PTH / (1 * C_PTH_p + X_R_P_k_PTH)

This is A minimal mathematical model of calcium homeostasis (CellML model, repository ModelEngineering/ExplorerSB).

Publication: PMID 12213894

This CellML model runs in both OpenCell and COR but unfortunately it does not replicate the published results. The units have been checked and they are consistent. Several parameter values were missing from the model description in the original paper. Where a value for a variable is unknown it has been defined as 1.000 in this CellML model (these added values are distinct from any value which is definitely known to be 1 by including 3 decimal places).
ABSTRACT: A mathematical model of calcium homeostasis is presented in which the controlling factors are the plasma concentrations of calcium, PTH, and calcitriol, and the effector organs are the parathyroids, bone, kidney, and intestine. Other factors can be added as the need arises. The model is aimed at simulating what happens in a single individual, but its parameters and variables were adjusted to the corresponding published average values. Simulations of published observations in humans undergoing the infusion of calcium or its chelators are presented. With a single exception, these simulations provided a good fit to the data. The response of the system to extrinsic perturbations was characterized by simulating chronic infusions of calcium, PTH, and calcitriol. Finally, the steady state response to perturbations in some of its parameters (the secretory mass of the parathyroids and the affinity and/or sensitivity of the calcium, PTH, and calcitriol receptors) and to renal failure were also investigated in an attempt to analyze the pathogenesis of clinical hypo- or hypercalcemias. In its present form the model cannot be used to base clinical decisions in individual cases. However, it requires modest computational resources, and clinicians with a modest mathematical background can manipulate it. It is a useful tool for the analysis of general mechanisms of the diseases of calcium metabolism and for the design of clinical experiments aimed at characterizing these diseases. The model can also be the core of future autoadaptive extensions to be used in individual patients.
The original paper reference is cited below:
A minimal mathematical model of calcium homeostasis, Raposo JF, Sobrinho LG, Ferreira HG, 2002, The Journal of Clinical Endocrinology and Metabolism, 87, 4330-4340. PubMed ID: 12213894